Organism: Homo sapiens

Complexes listed under this subunit:
1. [this subunit] x2 [PDB; PDB:3som, PDB:3sby]

Subunit: MMACHC